A KEGG ortholog group

[Functional classification]
* KEGG Orthology (KO) > Brite Hierarchies > Protein families: signaling and cellular processes > Cilium and associated proteins
* Cilium and associated proteins > Motile cilia and associated proteins > Sperm associated proteins

This ortholog is rhophilin-1.
KEGG ortholog K25638
Symbol: RHPN1

[Genes in model organisms]
* Homo sapiens (human): RHPN1
* Mus musculus (house mouse): Rhpn1
* Rattus norvegicus (rat): Rhpn1
* Danio rerio (zebrafish): rhpn1

[References]
* Watanabe G et al. Protein kinase N (PKN) and PKN-related protein rhophilin as targets of small GTPase Rho. Science 271:645-8 (1996) PMID:8571126
